One subsystem of Feist2007_EcMetabol_flux2 (BioModels MODEL3023641273), a genome-scale metabolic model of Escherichia coli: 307 reactions and 232 genes (part 3 of 3).

211. phosphatidylethanolamine transport via ABC system n C141 periplasm
   ATP [cytosol] + H2O [cytosol] + phosphatidylethanolamine ditetradec 7 enoyl n C141 [cytosol] -> ADP [cytosol] + H [cytosol] + Phosphate [cytosol] + phosphatidylethanolamine ditetradec 7 enoyl n C141 [periplasm]
   Genes: msbA

212. phosphatidylethanolamine transport via ABC system n C160 periplasm
   ATP [cytosol] + H2O [cytosol] + phosphatidylethanolamine dihexadecanoyl n C160 [cytosol] -> ADP [cytosol] + H [cytosol] + Phosphate [cytosol] + phosphatidylethanolamine dihexadecanoyl n C160 [periplasm]
   Genes: msbA

213. phosphatidylethanolamine transport via ABC system n C161 periplasm
   ATP [cytosol] + H2O [cytosol] + phosphatidylethanolamine dihexadec 9enoyl n C161 [cytosol] -> ADP [cytosol] + H [cytosol] + Phosphate [cytosol] + phosphatidylethanolamine dihexadec 9enoyl n C161 [periplasm]
   Genes: msbA

214. phosphatidylethanolamine transport via ABC system n C180 periplasm
   ATP [cytosol] + H2O [cytosol] + phosphatidylethanolamine dioctadecanoyl n C180 [cytosol] -> ADP [cytosol] + H [cytosol] + Phosphate [cytosol] + phosphatidylethanolamine dioctadecanoyl n C180 [periplasm]
   Genes: msbA

215. phosphatidylethanolamine transport via ABC system n C181 periplasm
   ATP [cytosol] + H2O [cytosol] + phosphatidylethanolamine dioctadec 11 enoyl n C181 [cytosol] -> ADP [cytosol] + H [cytosol] + Phosphate [cytosol] + phosphatidylethanolamine dioctadec 11 enoyl n C181 [periplasm]
   Genes: msbA

216. phosphatidylglycerol transport via ABC system n C120 periplasm
   ATP [cytosol] + H2O [cytosol] + Phosphatidylglycerol didodecanoyl n C120 [cytosol] -> ADP [cytosol] + H [cytosol] + Phosphate [cytosol] + Phosphatidylglycerol didodecanoyl n C120 [periplasm]
   Genes: msbA

217. phosphatidylglycerol transport via ABC system n C140 periplasm
   ATP [cytosol] + H2O [cytosol] + Phosphatidylglycerol ditetradecanoyl n C140 [cytosol] -> ADP [cytosol] + H [cytosol] + Phosphate [cytosol] + Phosphatidylglycerol ditetradecanoyl n C140 [periplasm]
   Genes: msbA

218. phosphatidylglycerol transport via ABC system n C141 periplasm
   ATP [cytosol] + H2O [cytosol] + Phosphatidylglycerol ditetradec 7 enoyl n C141 [cytosol] -> ADP [cytosol] + H [cytosol] + Phosphate [cytosol] + Phosphatidylglycerol ditetradec 7 enoyl n C141 [periplasm]
   Genes: msbA

219. phosphatidylglycerol transport via ABC system n C160 periplasm
   ATP [cytosol] + H2O [cytosol] + Phosphatidylglycerol dihexadecanoyl n C160 [cytosol] -> ADP [cytosol] + H [cytosol] + Phosphate [cytosol] + Phosphatidylglycerol dihexadecanoyl n C160 [periplasm]
   Genes: msbA

220. phosphatidylglycerol transport via ABC system n C161 periplasm
   ATP [cytosol] + H2O [cytosol] + Phosphatidylglycerol dihexadec 9 enoyl n C161 [cytosol] -> ADP [cytosol] + H [cytosol] + Phosphate [cytosol] + Phosphatidylglycerol dihexadec 9 enoyl n C161 [periplasm]
   Genes: msbA

221. phosphatidylglycerol transport via ABC system n C180 periplasm
   ATP [cytosol] + H2O [cytosol] + Phosphatidylglycerol dioctadecanoyl n C180 [cytosol] -> ADP [cytosol] + H [cytosol] + Phosphate [cytosol] + Phosphatidylglycerol dioctadecanoyl n C180 [periplasm]
   Genes: msbA

222. phosphatidylglycerol transport via ABC system n C181 periplasm
   ATP [cytosol] + H2O [cytosol] + Phosphatidylglycerol dioctadec 11 enoyl n C181 [cytosol] -> ADP [cytosol] + H [cytosol] + Phosphate [cytosol] + Phosphatidylglycerol dioctadec 11 enoyl n C181 [periplasm]
   Genes: msbA

223. phosphatidylglycerophosphate transport via ABC system n C120 periplasm
   ATP [cytosol] + H2O [cytosol] + Phosphatidylglycerophosphate didodecanoyl n C120 [cytosol] -> ADP [cytosol] + H [cytosol] + Phosphate [cytosol] + Phosphatidylglycerophosphate didodecanoyl n C120 [periplasm]
   Genes: msbA

224. phosphatidylglycerophosphate transport via ABC system n C140 periplasm
   ATP [cytosol] + H2O [cytosol] + Phosphatidylglycerophosphate ditetradecanoyl n C140 [cytosol] -> ADP [cytosol] + H [cytosol] + Phosphate [cytosol] + Phosphatidylglycerophosphate ditetradecanoyl n C140 [periplasm]
   Genes: msbA

225. phosphatidylglycerophosphate transport via ABC system n C141 periplasm
   ATP [cytosol] + H2O [cytosol] + Phosphatidylglycerophosphate ditetradec 7 enoyl n C141 [cytosol] -> ADP [cytosol] + H [cytosol] + Phosphate [cytosol] + Phosphatidylglycerophosphate ditetradec 7 enoyl n C141 [periplasm]
   Genes: msbA

226. phosphatidylglycerophosphate transport via ABC system n C160 periplasm
   ATP [cytosol] + H2O [cytosol] + Phosphatidylglycerophosphate dihexadecanoyl n C160 [cytosol] -> ADP [cytosol] + H [cytosol] + Phosphate [cytosol] + Phosphatidylglycerophosphate dihexadecanoyl n C160 [periplasm]
   Genes: msbA

227. phosphatidylglycerophosphate transport via ABC system n C161 periplasm
   ATP [cytosol] + H2O [cytosol] + Phosphatidylglycerophosphate dihexadec 9 enoyl n C161 [cytosol] -> ADP [cytosol] + H [cytosol] + Phosphate [cytosol] + Phosphatidylglycerophosphate dihexadec 9 enoyl n C161 [periplasm]
   Genes: msbA

228. phosphatidylglycerophosphate transport via ABC system n C180 periplasm
   ATP [cytosol] + H2O [cytosol] + Phosphatidylglycerophosphate dioctadecanoyl n C180 [cytosol] -> ADP [cytosol] + H [cytosol] + Phosphate [cytosol] + Phosphatidylglycerophosphate dioctadecanoyl n C180 [periplasm]
   Genes: msbA

229. phosphatidylglycerophosphate transport via ABC system n C181 periplasm
   ATP [cytosol] + H2O [cytosol] + Phosphatidylglycerophosphate dioctadec 11 enoyl n C181 [cytosol] -> ADP [cytosol] + H [cytosol] + Phosphate [cytosol] + Phosphatidylglycerophosphate dioctadec 11 enoyl n C181 [periplasm]
   Genes: msbA

230. protoheme transport via ABC system periplasm, EC 3.6.3.41
   ATP [cytosol] + H2O [cytosol] + Protoheme [cytosol] -> ADP [cytosol] + H [cytosol] + Phosphate [cytosol] + Protoheme [periplasm]
   Genes: ccmA and ccmB and ccmC

231. L phenylalanine reversible transport via proton symport periplasm
   H [periplasm] + L Phenylalanine [periplasm] <-> H [cytosol] + L Phenylalanine [cytosol]
   Genes: pheP or aroP

232. Pantothenate sodium symporter periplasm
   Sodium [periplasm] + R Pantothenate [periplasm] -> Sodium [cytosol] + R Pantothenate [cytosol]
   Genes: panF

233. propanal transport via channel periplasm
   Propanal [cytosol] <-> Propanal [periplasm]

234. NaPropionate symporter periplasm
   Sodium [periplasm] + Propionate n C30 [periplasm] -> Sodium [cytosol] + Propionate n C30 [cytosol]
   Genes: putP Closed in the default model.

235. 3 phenylpropionate transport via proton symport reversible periplasm
   H [periplasm] + Phenylpropanoate [periplasm] <-> H [cytosol] + Phenylpropanoate [cytosol]
   Genes: hcaT

236. L Prolinylglycine Pro Gly transport via ABC system periplasm
   ATP [cytosol] + H2O [cytosol] + L Prolinylglycine [periplasm] -> ADP [cytosol] + H [cytosol] + Phosphate [cytosol] + L Prolinylglycine [cytosol]
   Genes: dppA and dppB and dppC and dppD and dppF

237. L proline transport via ABC system periplasm
   ATP [cytosol] + H2O [cytosol] + L Proline [periplasm] -> ADP [cytosol] + H [cytosol] + Phosphate [cytosol] + L Proline [cytosol]
   Genes: proV and proW and proX

238. L proline reversible transport via proton symport periplasm
   H [periplasm] + L Proline [periplasm] <-> H [cytosol] + L Proline [cytosol]
   Genes: proP

239. NaProline L symporter periplasm
   Sodium [periplasm] + L Proline [periplasm] -> Sodium [cytosol] + L Proline [cytosol]
   Genes: putP Closed in the default model.

240. psicoselysine transport via proton symport periplasm
   H [periplasm] + psicoselysine [periplasm] -> H [cytosol] + psicoselysine [cytosol]
   Genes: frlA

241. putrescine transport via ABC system periplasm, EC 3.6.3.31
   ATP [cytosol] + H2O [cytosol] + Putrescine [periplasm] -> ADP [cytosol] + H [cytosol] + Phosphate [cytosol] + Putrescine [cytosol]
   Genes: (ydcS and ydcT and ydcU and ydcV) or (potF and potG and potH and potI) or (potA and potB and potC and potD)

242. putrescineornithine antiporter periplasm
   Ornithine [cytosol] + Putrescine [periplasm] <-> Putrescine [cytosol] + Ornithine [periplasm]
   Genes: potE

243. arginineornithine antiporter periplasm
   Ornithine [cytosol] + L Arginine [periplasm] <-> L Arginine [cytosol] + Ornithine [periplasm]
   Genes: ydgI

244. Arginineagmatine antiport periplasm
   Agmatine [cytosol] + L Arginine [periplasm] <-> L Arginine [cytosol] + Agmatine [periplasm]
   Genes: adiC

245. L arginine transport out via proton antiport cytoplasm to periplasm
   L Arginine [cytosol] + H [periplasm] -> H [cytosol] + L Arginine [periplasm]
   Genes: argO

246. L arginine transport via ABC system periplasm, EC 3.6.3.21
   ATP [cytosol] + H2O [cytosol] + L Arginine [periplasm] -> ADP [cytosol] + L Arginine [cytosol] + H [cytosol] + Phosphate [cytosol]
   Genes: (argT and hisM and hisP and hisQ) or (artI and artJ and artM and artP and artQ)

247. ornithine transport via ABC system periplasm, EC 3.6.3.21
   ATP [cytosol] + H2O [cytosol] + Ornithine [periplasm] -> ADP [cytosol] + H [cytosol] + Ornithine [cytosol] + Phosphate [cytosol]
   Genes: argT and hisM and hisP and hisQ

248. putrescine transport in via proton symport
   H [periplasm] + Putrescine [periplasm] -> H [cytosol] + Putrescine [cytosol]
   Genes: puuP or potE

249. D ribose transport via ABC system periplasm, EC 3.6.3.17
   ATP [cytosol] + H2O [cytosol] + D Ribose [periplasm] -> ADP [cytosol] + H [cytosol] + Phosphate [cytosol] + D Ribose [cytosol]
   Genes: (yjfF and ytfQ and ytfR and ytfT) or (rbsA and rbsB and rbsC and rbsD) or (alsA and alsB and alsC)

250. L rhamnose transport via proton symport periplasm
   H [periplasm] + L Rhamnose [periplasm] -> H [cytosol] + L Rhamnose [cytosol]
   Genes: rhaT Closed in the default model.

251. D sorbitol transport via PEPPyr PTS periplasm
   Phosphoenolpyruvate [cytosol] + D Sorbitol [periplasm] -> Pyruvate [cytosol] + D Sorbitol 6 phosphate [cytosol]
   Genes: ptsH and ptsI and srlA and srlB and srlE Closed in the default model.

252. L serine reversible transport via proton symport periplasm
   H [periplasm] + L Serine [periplasm] <-> H [cytosol] + L Serine [cytosol]
   Genes: sdaC or tdcC

253. L serine via sodium symport periplasm
   Sodium [periplasm] + L Serine [periplasm] -> Sodium [cytosol] + L Serine [cytosol]
   Genes: sstT

254. shikimate transport in via proton symport periplasm
   H [periplasm] + Shikimate [periplasm] -> H [cytosol] + Shikimate [cytosol]
   Genes: shiA

255. spermidine transport via ABC system periplasm, EC 3.6.3.31
   ATP [cytosol] + H2O [cytosol] + Spermidine [periplasm] -> ADP [cytosol] + H [cytosol] + Phosphate [cytosol] + Spermidine [cytosol]
   Genes: (potA and potB and potC and potD) or (ydcS and ydcT and ydcU and ydcV)

256. sucrose transport via PEPPyr periplasm
   Phosphoenolpyruvate [cytosol] + Sucrose [periplasm] -> Pyruvate [cytosol] + Sucrose 6 phosphate [cytosol]
   Genes: crr and murP and ptsH and ptsI

257. sulfoacetate transport via ABC system periplasm
   ATP [cytosol] + H2O [cytosol] + sulfoacetate [periplasm] -> ADP [cytosol] + H [cytosol] + Phosphate [cytosol] + sulfoacetate [cytosol]
   Genes: ssuA and ssuB and ssuC

258. taurine transport via ABC system periplasm, EC 3.6.3.36
   ATP [cytosol] + H2O [cytosol] + Taurine [periplasm] -> ADP [cytosol] + H [cytosol] + Phosphate [cytosol] + Taurine [cytosol]
   Genes: tauA and tauB and tauC

259. thioldisulfide reductase DsbC
   fused thioldisulfide interchange protein reduced [cytosol] + protein disulfide isomerase II oxidized [periplasm] -> fused thioldisulfide interchange protein oxidized [cytosol] + protein disulfide isomerase II reduced [periplasm]
   Genes: dsbC and dsbD

260. thioldisulfide reductase DsbG
   fused thioldisulfide interchange protein reduced [cytosol] + periplasmic disulfide isomerasethiol disulphide oxidase oxidized [periplasm] -> fused thioldisulfide interchange protein oxidized [cytosol] + periplasmic disulfide isomerasethiol disulphide oxidase reduced [periplasm]
   Genes: dsbD and dsbG

261. thymidine transport in via proton symport periplasm
   H [periplasm] + Thymidine [periplasm] -> H [cytosol] + Thymidine [cytosol]
   Genes: nupG or nupC

262. thymidine transport in via proton symport reversible periplasm
   H [periplasm] + Thymidine [periplasm] <-> H [cytosol] + Thymidine [cytosol]
   Genes: xapB

263. thiamine transport via ABC system periplasm
   ATP [cytosol] + H2O [cytosol] + Thiamin [periplasm] -> ADP [cytosol] + H [cytosol] + Phosphate [cytosol] + Thiamin [cytosol]
   Genes: thiB and thiP and thiQ

264. thymine transport out via proton antiport periplasm
   Thymine [cytosol] + H [periplasm] -> H [cytosol] + Thymine [periplasm]

265. trehalose transport via PEPPyr PTS periplasm, EC 2.7.1.69
   Phosphoenolpyruvate [cytosol] + Trehalose [periplasm] -> Pyruvate [cytosol] + alpha alpha Trehalose 6 phosphate [cytosol]
   Genes: crr and ptsH and ptsI and treB Closed in the default model.

266. L tryptophan reversible transport via proton symport periplasm
   H [periplasm] + L Tryptophan [periplasm] <-> H [cytosol] + L Tryptophan [cytosol]
   Genes: aroP or mtr or tnaB Closed in the default model.

267. L tyrosine reversible transport via proton symport periplasm
   H [periplasm] + L Tyrosine [periplasm] <-> H [cytosol] + L Tyrosine [cytosol]
   Genes: tyrP or aroP or pheP

268. uracil transport in via proton symport periplasm
   H [periplasm] + Uracil [periplasm] -> H [cytosol] + Uracil [cytosol]
   Genes: uraA

269. uracil transport in via proton symport reversible periplasm
   H [periplasm] + Uracil [periplasm] <-> H [cytosol] + Uracil [cytosol]
   Genes: rutG

270. Urea transport via facilitate diffusion periplasm
   Urea [periplasm] <-> Urea [cytosol]
   Genes: glpF

271. uridine transport in via proton symport periplasm
   H [periplasm] + Uridine [periplasm] -> H [cytosol] + Uridine [cytosol]
   Genes: nupG or nupC

272. uridine transport in via proton symport reversible periplasm
   H [periplasm] + Uridine [periplasm] <-> H [cytosol] + Uridine [cytosol]
   Genes: xapB

273. L valine transport via ABC system periplasm
   ATP [cytosol] + H2O [cytosol] + L Valine [periplasm] -> ADP [cytosol] + H [cytosol] + Phosphate [cytosol] + L Valine [cytosol]
   Genes: livF and livG and livH and livJ and livM

274. L valine reversible transport via proton symport periplasm
   H [periplasm] + L Valine [periplasm] <-> H [cytosol] + L Valine [cytosol]
   Genes: brnQ

275. xanthine transport in via proton symport periplasm
   H [periplasm] + Xanthine [periplasm] -> H [cytosol] + Xanthine [cytosol]
   Genes: xanP

276. xanthine reversible transport periplasm
   Xanthine [periplasm] <-> Xanthine [cytosol]

277. Xanthosine transport via proton symport periplasm
   H [periplasm] + Xanthosine [periplasm] <-> H [cytosol] + Xanthosine [cytosol]
   Genes: xapB

278. L xylulose transport in via proton symport periplasm
   H [periplasm] + L Xylulose [periplasm] -> H [cytosol] + L Xylulose [cytosol]
   Genes: yiaM and yiaN and yiaO

279. D xylose transport via ABC system periplasm
   ATP [cytosol] + H2O [cytosol] + D Xylose [periplasm] -> ADP [cytosol] + H [cytosol] + Phosphate [cytosol] + D Xylose [cytosol]
   Genes: xylF and xylG and xylH Closed in the default model.

280. D xylose transport in via proton symport periplasm
   H [periplasm] + D Xylose [periplasm] -> H [cytosol] + D Xylose [cytosol]
   Genes: xylE

281. L arabinose transport via ABC system periplasm, EC 3.6.3.17
   ATP [cytosol] + H2O [cytosol] + L Arabinose [periplasm] -> ADP [cytosol] + L Arabinose [cytosol] + H [cytosol] + Phosphate [cytosol]
   Genes: araF and araG and araH Closed in the default model.

282. L arabinose transport via proton symport periplasm
   L Arabinose [periplasm] + H [periplasm] <-> L Arabinose [cytosol] + H [cytosol]
   Genes: araE Closed in the default model.

283. L arabinose transport via proton antiport periplasm
   L Arabinose [cytosol] + H [periplasm] -> H [cytosol] + L Arabinose [periplasm]
   Genes: ydeA

284. LysineCadaverine antiporter periplasm
   1 5 Diaminopentane [cytosol] + H [periplasm] + L Lysine [periplasm] -> H [cytosol] + L Lysine [cytosol] + 1 5 Diaminopentane [periplasm]
   Genes: cadB Closed in the default model.

285. L lysine transport out via proton antiport cytoplasm to periplasm
   L Lysine [cytosol] + H [periplasm] -> H [cytosol] + L Lysine [periplasm]
   Genes: argO

286. L lysine transport via ABC system periplasm, EC 3.6.3.21
   ATP [cytosol] + H2O [cytosol] + L Lysine [periplasm] -> ADP [cytosol] + H [cytosol] + L Lysine [cytosol] + Phosphate [cytosol]
   Genes: argT and hisM and hisP and hisQ

287. L lysine transport in via proton symport periplasm
   H [periplasm] + L Lysine [periplasm] -> H [cytosol] + L Lysine [cytosol]
   Genes: lysP

288. D carnitine transport via ABC system periplasm
   ATP [cytosol] + H2O [cytosol] + D Carnitine [periplasm] -> ADP [cytosol] + D Carnitine [cytosol] + H [cytosol] + Phosphate [cytosol]
   Genes: proV and proW and proX

289. D carnitine outward transport H antiport
   D Carnitine [periplasm] + H [periplasm] <-> D Carnitine [cytosol] + H [cytosol]
   Genes: proP

290. L carnitineD carnitine antiporter periplasm
   D Carnitine [cytosol] + L Carnitine [periplasm] -> L Carnitine [cytosol] + D Carnitine [periplasm]
   Genes: caiT Closed in the default model.

291. L cysteine export via ABC system cytoplasm to periplasm, EC 3.6.3.21
   ATP [cytosol] + L Cysteine [cytosol] + H2O [cytosol] -> ADP [cytosol] + H [cytosol] + Phosphate [cytosol] + L Cysteine [periplasm]
   Genes: cydC and cydD

292. L cysteine uptake via ABC system periplasm, EC 3.6.3.21
   ATP [cytosol] + H2O [cytosol] + L Cysteine [periplasm] -> ADP [cytosol] + L Cysteine [cytosol] + H [cytosol] + Phosphate [cytosol]

293. L cysteine export via facilitated transport
   L Cysteine [cytosol] -> L Cysteine [periplasm]
   Genes: eamB or eamA

294. formate transport via proton symport uptake only periplasm
   Formate [periplasm] + H [periplasm] -> Formate [cytosol] + H [cytosol]
   Genes: focA or focB Closed in the default model.

295. formate transport via diffusion cytoplasm to periplasm
   Formate [cytosol] -> Formate [periplasm]
   Genes: focA or focB Closed in the default model.

296. glutathione export via ABC system cytoplasm to periplasm
   ATP [cytosol] + Reduced glutathione [cytosol] + H2O [cytosol] -> ADP [cytosol] + H [cytosol] + Phosphate [cytosol] + Reduced glutathione [periplasm]
   Genes: cydC and cydD

297. Reduced glutathione via ABC system periplasm
   ATP [cytosol] + H2O [cytosol] + Reduced glutathione [periplasm] -> ADP [cytosol] + Reduced glutathione [cytosol] + H [cytosol] + Phosphate [cytosol]
   Genes: gsiA and gsiB and gsiC and gsiD

298. Indole transport via proton symport irreversible periplasm
   H [cytosol] + Indole [cytosol] -> H [periplasm] + Indole [periplasm]
   Genes: acrE and acrF

299. Indole transport via proton symport reversible periplasm
   H [periplasm] + Indole [periplasm] <-> H [cytosol] + Indole [cytosol]
   Genes: mtr

300. Lactose transport via proton aniport periplasm
   Lactose [cytosol] + H [periplasm] -> H [cytosol] + Lactose [periplasm]
   Genes: setB or setA or ydeA

301. Lactose transport via proton symport periplasm
   H [periplasm] + Lactose [periplasm] <-> H [cytosol] + Lactose [cytosol]
   Genes: lacY Closed in the default model.

302. melibiose transport in via symport periplasm
   H [periplasm] + Melibiose [periplasm] -> H [cytosol] + Melibiose [cytosol]
   Genes: melB Closed in the default model.

303. melibiose transport in via antiport periplasm
   Melibiose [cytosol] + H [periplasm] -> H [cytosol] + Melibiose [periplasm]
   Genes: ydeA

304. L threonine transport via ABC system periplasm
   ATP [cytosol] + H2O [cytosol] + L Threonine [periplasm] -> ADP [cytosol] + H [cytosol] + Phosphate [cytosol] + L Threonine [cytosol]
   Genes: livF and livG and livH and livJ and livM

305. L threonine efflux transport via proton antiport periplasm
   L Threonine [cytosol] + H [periplasm] -> H [cytosol] + L Threonine [periplasm]
   Genes: rhtA or rhtC

306. L threonine reversible transport via proton symport periplasm
   H [periplasm] + L Threonine [periplasm] <-> H [cytosol] + L Threonine [cytosol]
   Genes: tdcC

307. L threonine via sodium symport periplasm
   Sodium [periplasm] + L Threonine [periplasm] -> Sodium [cytosol] + L Threonine [cytosol]
   Genes: sstT

Subsystem: Transport  Inner Membrane